D-galactose 1-dehydrogenase
Rhea reaction RHEA:21296

Enzyme classification: EC 1.1.1.48, D-galactose 1-dehydrogenase
Equation: D-galactose + NAD(+) = D-galactono-1,4-lactone + NADH + H(+)
Left side:
- D-galactose [D-galactopyranose]: CHEBI:4139; formula C6H12O6, charge 0; SMILES OC[C@H]1OC(O)[C@H](O)[C@@H](O)[C@H]1O
- NAD(+) [NAD(1−)]: CHEBI:57540; formula C21H26N7O14P2, charge -1; SMILES NC(=O)c1ccc[n+]([C@@H]2O[C@H](COP(=O)([O-])OP(=O)([O-])OC[C@H]3O[C@@H](n4cnc5c(N)ncnc54)[C@H](O)[C@@H]3O)[C@@H](O)[C@H]2O)c1
Right side:
- D-galactono-1,4-lactone: CHEBI:15895; formula C6H10O6, charge 0; SMILES O=C1O[C@@H]([C@H](O)CO)[C@H](O)[C@H]1O
- NADH [NADH(2−)]: CHEBI:57945; formula C21H27N7O14P2, charge -2; SMILES NC(=O)C1=CN([C@@H]2O[C@H](COP(=O)([O-])OP(=O)([O-])OC[C@H]3O[C@@H](n4cnc5c(N)ncnc54)[C@H](O)[C@@H]3O)[C@@H](O)[C@H]2O)C=CC1
- H(+) [hydron]: CHEBI:15378; formula H, charge 1; SMILES [H+]
Reaction SMILES (left to right): OC[C@H]1OC(O)[C@H](O)[C@@H](O)[C@H]1O.NC(=O)C1=CC=C[N+]([C@@H]2O[C@H](COP(=O)([O-])OP(=O)([O-])OC[C@H]3O[C@@H](N4C=NC5=C4N=CN=C5N)[C@H](O)[C@@H]3O)[C@@H](O)[C@H]2O)=C1>>[H][C@@]1([C@H](O)CO)OC(=O)[C@H](O)[C@H]1O.NC(=O)C1=CN([C@@H]2O[C@H](COP(=O)([O-])OP(=O)([O-])OC[C@H]3O[C@@H](N4C=NC5=C4N=CN=C5N)[C@H](O)[C@@H]3O)[C@@H](O)[C@H]2O)C=CC1.[H+]
Status: approved, chemically balanced.
Gene Ontology function: GO:0019151 galactose 1-dehydrogenase activity
Cross-references: MetaCyc GALACTODEHYDROG-RXN; KEGG R01094

Enzymes curated in Swiss-Prot (4 proteins, 4 organisms):
- Azospirillum brasilense: araA, L-arabinose 1-dehydrogenase (NAD(P)(+)) (Q53TZ2; experimental; PMID:16326697)
- Pseudomonas fluorescens: gal, Galactose 1-dehydrogenase (P11886; experimental; PMID:4153311)
- Saccharolobus solfataricus (Sulfolobus solfataricus): gdh, Glucose 1-dehydrogenase (O93715; experimental; PMID:12824170)
- Thermoplasma acidophilum (strain ATCC 25905 / DSM 1728 / JCM 9062 / NBRC 15155 / AMRC-C165): gdh, Glucose 1-dehydrogenase (P13203; experimental; PMID:2803257)

Literature: PMID:16326697, PMID:4153311
